Rapid glucocorticoid signaling

Organism: Homo sapiens
Source: NCI-Nature Pathway Interaction Database rapid_gr_pathway

Outcomes:
- regulation of calcium ion transport via voltage-gated calcium channel activity: negative regulators: cortisol
- regulation of calcium ion transport via voltage-gated calcium channel activity: activated by: G-protein coupled receptor activity
- vasopressin secretion: negative regulators: cortisol
- glutamate secretion: negative regulators: Gs family/GTP {active, form 2}
- glutamate secretion: negative regulators: cortisol
- adrenocorticotropin secretion: activated by: CRH
- adrenocorticotropin secretion: negative regulators: cortisol

Steps (the source gives no order; links and order are inferred where one step's product is used by another):

(1) Complex assembly
Equation: Gs family/GDP/G beta/gamma {inactive} + GTP => Gs family/GTP {active, form 2} + GDP + GNB1/GNG2
Catalyst: cortisol
Where:
  Gs family/GDP/G beta/gamma {inactive} = complex of GNG2, Gs family, GDP, GNB1
  Gs family = any of GNAS, GNAL
  Gs family/GTP {active, form 2} = complex of Gs family, GTP (MTG1)
  GNB1/GNG2 = complex of GNG2, GNB1
PMID: 16775153
Followed by: glutamate secretion

(2)
Equation: JNK1-2 [cytoplasm] => JNK1-2-active (MAPK8) {active} [nucleus]
Catalyst: cortisol
Activated by: the process G-protein coupled receptor activity
Where:
  JNK1-2 = any of Jnk1 (MAPK8), JNK2 (MAPK9)
  JNK1-2-active (MAPK8) {active} = any of Jnk1 (MAPK8) {active, O-phospho-L-threonine at 183, O4'-phospho-L-tyrosine at 185}, JNK2 (MAPK9) {active, O-phospho-L-threonine at 183, O4'-phospho-L-tyrosine at 185}
PMID: 11257496, 15846779

(3)
Equation: p38alpha-beta [cytoplasm] => p38alpha-beta-active (MAPK14) {active} [nucleus]
Catalyst: cortisol
Activated by: the process G-protein coupled receptor activity
Where:
  p38alpha-beta = any of p38 alpha (MAPK14), p38 beta (MAPK11)
  p38alpha-beta-active (MAPK14) {active} = any of p38 alpha (MAPK14) {active, O-phospho-L-threonine at 180, O4'-phospho-L-tyrosine at 182}, p38 beta (MAPK11) {active, O-phospho-L-threonine at 180, O4'-phospho-L-tyrosine at 182}
PMID: 11257496, 15846779

Members (10): CRH, GNAL, GNAS, GNB1, GNG2, MAPK11, MAPK14, MAPK8, MAPK9, MTG1